Evolution of the fungal pheromone-response pathway has occurred at the level of the pheromone-response factor
Analysis of Cryptococcus neoformans Sexual Development Reveals Rewiring of the Pheromone-Response Network by a Change in Transcription Factor Identity. Emilia K. Kruzel, et al. Genetics. 2012 Jun;191(2):435-449. PMC3374309, F8

Evolution of the fungal pheromone-response pathway has occurred at the level of the pheromone-response factor. (A) Diverged transcription factors function as pheromone-response factors across fungal systems. The pheromone signal (triangle) is transduced via a conserved receptor and MAPK cascade signaling components, identifiable by sequence homology (conserved input). The transcription factor mediating the conserved response shows divergence among the species characterized (colored shapes representing diverged pheromone-response factors). Responses downstream of the pheromone-response factor are conserved across species (conserved output). Colored shapes (indicating type of DNA-binding domain) with species-specific designations represent the various pheromone-response factors and their binding sites. (B) Rewiring of transcription-factor function. Highest reciprocal BLAST hits were used to identify other predicted DNA-binding proteins with high sequence similarity to the pheromone-response factors in fungi. These factors are present in the genome but have been shown to control different pathways (not pheromone response). C. neoformans is unique because it encodes numerous homologs of the Ste12-like (Ste12a and Ste12α) and HMG-domain (Hmg1 and Hmg2) pheromone-response factors of other fungi, yet uses the diverged HMG-domain protein Mat2 as its pheromone-response factor. Key for DNA binding classes: yellow ovals, Ste12 like; orange hexagon, TEA/ATT; green rectangles, HMG-I; pink rectangles, HMG-I (diverged).

Candidate Homo sapiens genes, from OCR of the figure and alias matching: MAT2A, HMGB1, PRF1, HMGB2
